Caption: Possible mechanism for endothelial–smooth muscle cross-talk via the myoendothelial junctions (MEJs) in pulmonary hypertension exemplified by serotonin actions. Serotonin is synthesized primarily from l-tryptophan (l-Trp) by tryptophan hydroxylase 1 (Tph1) in the ECs (). It may diffuse to the VSMCs through MEJs and dissociate transforming growth factor β (TGF-β) from latency-associated peptide (LAP), resulting in the binding of TGF-β to its receptor (R) activin receptor-like kinase 5 (ALK5) (, ), which leads to increased vascular smooth muscle remodeling through the activation of similar mothers against decapentaplegic protein (SMAD) signaling (, , ) and phosphorylated TGF–associated kinase 1 (TAK1-p)–MAPK signaling pathways (). Serotonin may also stimulate the production of superoxide anions by nicotinamide adenine dinucleotide phosphate reduced oxidase (NOX) in VSMCs (, ). The increased number of superoxide anions may diffuse into ECs through MEJs and may lead to eNOS uncoupling and reduced NO bioavailability and the resultant decreased activation of sGC–cGMP signaling (). Accordingly, the antiproliferation effect of the NO–cGMP–cGMP-dependent protein kinase pathway is diminished. The thick and thin arrows denote enhanced and suppressed activity, respectively. The red and green arrows denote stimulatory and inhibitory effects, respectively.
Paper: Endothelial and Smooth Muscle Cell Interactions in the Pathobiology of Pulmonary Hypertension. Yuansheng Gao, et al. Am J Respir Cell Mol Biol. 2016 Apr;54(4):451-460. PMC4821060, F2
Pathway figure: Possible mechanism for endothelial–smooth muscle cross-talk via the myoendothelial junctions (MEJs) in pulmonary hypertension exemplified by serotonin actions
